Relations of Homo sapiens CLYBL in HumanCyc, through Pathway Commons
The pairs below are inferred automatically from reactions and complexes. Any citations are for those, not for the pair itself.

CLYBL catalyses a step that follows the step catalysed by ABHD14B [PMID 24334609, 31478652]; ACAA1 [PMID 6766863, 11330072, 24334609]; ACAA2 [PMID 18371312, 24334609]; ACAT1 [PMID 5725512, 17371050, 24334609]; ACAT2 [PMID 15733928, 24334609]; ACLY [PMID 22718913, 24334609]; ACSS1 [PMID 24334609]; ACSS2 [PMID 10843999, 24334609]; ACSS3 [PMID 24334609]; ALDH1B1 [PMID 24334609]; ALDH3A1 [PMID 24334609]; ALDH3B1 [PMID 24334609]; ALDH3B2 [PMID 24334609]; ALDH6A1 [PMID 1527093, 10947204, 24334609]; BCKDHA [PMID 3718468, 24334609]; BCKDHB [PMID 3718468, 24334609]; DBT [PMID 3718468, 24334609]; DLD [PMID 3718468, 24334609]; ECHDC1 [PMID 22016388, 24334609]; GRHPR [PMID 16756993, 24334609]; HADHB [PMID 7639525, 24334609]; HAO1 [PMID 24334609]; HAO2 [PMID 24334609]; HMGCL [PMID 8027038, 24334609]; HMGCLL1 [PMID 22865860, 24334609].
CLYBL catalyses a step that follows the step catalysed by HOGA1 [PMID 21998747, 24334609]; MLYCD [PMID 10455107, 24334609]; PAM [PMID 24334609]; SCP2 [PMID 10706581, 24334609].
CLYBL catalyses a step that precedes the step catalysed by AACS [PMID 10843999, 11741334, 12623130, 24334609]; ABHD14B [PMID 24334609, 31478652]; ACAA1 [PMID 6766863, 11330072, 24334609]; ACAA2 [PMID 18371312, 24334609]; ACAT1 [PMID 5725512, 17371050, 24334609]; ACAT2 [PMID 15733928, 24334609]; ACLY [PMID 22718913, 24334609]; ACSBG1 [PMID 24334609]; ACSBG2 [PMID 24334609]; ACSF3 [PMID 21846720, 24334609]; ACSL1 [PMID 10548543, 24334609]; ACSL3 [PMID 24334609]; ACSL6 [PMID 15655248, 24334609]; ACSM1 [PMID 10434065, 11470804, 24334609]; ACSM3 [PMID 24334609]; ACSM4 [PMID 24334609]; ACSM5 [PMID 24334609]; ACSM6 [PMID 24334609]; ACSS1 [PMID 24334609]; ACSS2 [PMID 10843999, 11741334, 12623130, 24334609]; ACSS3 [PMID 24334609]; ALDH1B1 [PMID 24334609]; ALDH3A1 [PMID 24334609]; ALDH3B1 [PMID 24334609]; ALDH3B2 [PMID 24334609].
CLYBL catalyses a step that precedes the step catalysed by ALDH6A1 [PMID 1527093, 10947204, 24334609]; BCKDHA [PMID 2365818, 3718468, 9621512, 24334609]; BCKDHB [PMID 2365818, 3718468, 9621512, 24334609]; CPT1A [PMID 9691089, 24334609]; CPT1B [PMID 9344464, 24334609]; CPT1C [PMID 24334609]; CPT2 [PMID 1528846, 24334609]; DBT [PMID 2365818, 3718468, 9621512, 24334609]; DHTKD1 [PMID 23141293, 24334609]; DLD [PMID 2365818, 3718468, 9621512, 24334609]; HADHB [PMID 7639525, 24334609]; MDH1 [PMID 6625603, 9933076, 11741334, 15565635, 24334609]; MDH2 [PMID 20167786, 24334609]; ME1 [PMID 24334609]; ME2 [PMID 24334609]; ME3 [PMID 24334609]; SCP2 [PMID 10706581, 24334609]; SLC27A2 [PMID 10198260, 21683154, 24334609]; SLC27A4 [PMID 15653672, 24334609]; SLC27A5 [PMID 24334609].
CLYBL controls consumption of acetyl-CoA(4-) [PMID 24334609]; glyoxylate [PMID 24334609]; propionyl-CoA(4-) [PMID 24334609].
CLYBL controls production of (S)-malate(2-) [PMID 24334609]; D-erythro-3-methylmalate(2-) [PMID 24334609]; coenzyme A(4-) [PMID 24334609].